Regulon: SdhR regulon
Organism: Ralstonia eutropha JMP134
Source: RegPrecise 3
Regulator type: Transcription factor
Size: 13 genes in 5 operons
Method: comparative genomics reconstruction; positions are relative to the first gene's start codon
Biological process: Tricarboxylic acid cycle
Regulator family: GntR/Others
Regulator locus tag: Reut_A2326
Regulog: SdhR - Ralstonia

Regulated operons:
- sdhR-sdhC-sdhD-sdhA-sdhB-COG2938-gltA. Site: TCATATGTCTTATATAAGACATAAGA at -77 (score 7.9). Genes: sdhR (Reut_A2326): Transcriptional regulator of TCA cycle, GntR family; sdhC (Reut_A2325): Succinate dehydrogenase cytochrome b-556 subunit; sdhD (Reut_A2324): Succinate dehydrogenase hydrophobic membrane anchor protein; sdhA (Reut_A2323): Succinate dehydrogenase flavoprotein subunit (EC 1.3.99.1); sdhB (Reut_A2322): Succinate dehydrogenase iron-sulfur protein (EC 1.3.99.1); COG2938 (Reut_A2321): succinate dehydrogenase iron-sulfur subunit; gltA (Reut_A2320): Citrate synthase (si) (EC 2.3.3.1).
- mdh-citE-prpC2. Site: TCTTATGTCTTATATAAGACATATGA at -327 (score 7.9). Genes: mdh (Reut_A2327): Malate dehydrogenase (EC 1.1.1.37); citE (Reut_A2328): Citrate lyase beta chain (EC 4.1.3.6); prpC2 (Reut_A2329): 2-methylcitrate synthase (EC 2.3.3.5).
- aceA2. Site: TCTTATGTCTTATATAAGACTGACGC at -134 (score 6.5). Genes: aceA2 (Reut_A0384): Isocitrate lyase (EC 4.1.3.1).
- aceA. Site: CCTACACTCTTATATAAGACAAATGA at -124 (score 5.4). Genes: aceA (Reut_A1961): Isocitrate lyase (EC 4.1.3.1).
- icd. Site: TCTTGTGTCTTATATAAGACTGAAAG at -158 (score 5.8). Genes: icd (Reut_A2756): Isocitrate dehydrogenase [NADP] (EC 1.1.1.42).
